Reaction: nitrite:ferredoxin oxidoreductase
KEGG reaction R00791

## Equation
Nitrite + H2O + 2 Oxidized ferredoxin <=> Nitrate + 2 Reduced ferredoxin

## Compounds
- H2O (C00001, H2O)
- Nitrite (C00088, HNO2)
- Reduced ferredoxin (C00138)
- Oxidized ferredoxin (C00139)
- Nitrate (C00244, HNO3)

## Substrate-product pairs
- Nitrite / Nitrate (RC02812)

## Pathways
- Nitrogen metabolism (map00910)
- Metabolic pathways (map01100)
- Microbial metabolism in diverse environments (map01120)
- Nitrogen cycle (map01310)

## Modules
- Assimilatory nitrate reduction, nitrate => ammonia (M00531)

## Enzymes
- and (EC 1.7.7.2)

## Orthologs
- ferredoxin-nitrate reductase (narB, K00367)

## Cross-references
- RHEA: 21831
